Tcaim (MGI:MGI:1196217)
Organism: Mus musculus
Type: Gene Ontology causal activity model

Annotated activities:
- Tcaim has no recorded biological process [GO_REF:0000015]
- Tcaim has no recorded molecular function [GO_REF:0000015]
Other statements:
- Tcaim (located in mitochondrion) [PMID 18614015]